Telomere Extension By Telomerase
Signed pathway graph from Reactome. Organism: Homo sapiens.
Genes (7): DKC1, NHP2, RUVBL1, RUVBL2, TERC, TERT, WRAP53

TTP activates or gives rise to (+) Telomerase Holoenzyme:Telomeric RNP End with Two Additional Single Stranded Telomere Repeats; Telomerase RNP:Telomeric Chromosome End with an Additional single Stranded Telomere repeat
dATP activates or gives rise to (+) Telomerase Holoenzyme:Telomeric RNP End with Two Additional Single Stranded Telomere Repeats; Telomerase RNP:Telomeric Chromosome End with an Additional single Stranded Telomere repeat
dCTP activates or gives rise to (+) Telomerase Holoenzyme:Telomeric RNP End with Two Additional Single Stranded Telomere Repeats; Telomerase RNP:Telomeric Chromosome End with an Additional single Stranded Telomere repeat
dGTP activates or gives rise to (+) Telomerase Holoenzyme:Telomeric RNP End with Two Additional Single Stranded Telomere Repeats; Telomerase RNP:Telomeric Chromosome End with an Additional single Stranded Telomere repeat
Telomerase RNP is a complex of RUVBL2, WRAP53, RUVBL1, NHP2, TERT, DKC1, EMBL:U86046 TERC
Telomerase RNP activates or gives rise to (+) Telomerase Holoenzyme:Telomeric RNP End with Two Additional Single Stranded Telomere Repeats; Telomerase RNP:Telomeric Chromosome End with an Additional single Stranded Telomere repeat; Telomerase RNP Bound to the Telomeric Chromosome End
Telomerase RNP Bound to the Telomeric Chromosome End activates or gives rise to (+) Telomerase RNP Bound to the Telomeric Chromosome End; Telomerase RNP:Telomeric Chromosome End with an Additional single Stranded Telomere repeat
Telomerase RNP:Telomeric Chromosome End with an Additional single Stranded Telomere repeat activates or gives rise to (+) Telomerase Holoenzyme:Telomeric RNP End with Two Additional Single Stranded Telomere Repeats; Telomerase RNP:Telomeric Chromosome End with an Additional single Stranded Telomere repeat
Telomerase Holoenzyme:Telomeric RNP End with Two Additional Single Stranded Telomere Repeats activates or gives rise to (+) Telomerase RNP